MNXR123988: reaction in the MetaNetX namespace

Reaction: a chitodextrin (MNXM736542) [side 1] = a chitodextrin (MNXM736542) [side 2]
Mass and charge balanced. Transport between compartments.
Compounds:
- a chitodextrin (MNXM736542; metacycM:Chitodextrins), C32H52N4O21*2, charge 0, SMILES [*]O[C@@H]1O[C@H](CO)[C@@H](O[C@@H]2O[C@H](CO)[C@@H](O[C@@H]3O[C@H](CO)[C@@H](O[C@@H]4O[C@H](CO)[C@@H](O[*])[C@H](O)[C@H]4NC(C)=O)[C@H](O)[C@H]3NC(C)=O)[C@H](O)[C@H]2NC(C)=O)[C@H](O)[C@H]1NC(C)=O

The same reaction in each source database:
- MetaCyc TRANS-RXN-323: a chitodextrin [outside] => a chitodextrin [inside]
